Text mining of the figure suggests these Homo sapiens genes: JAK2, SOCS3, GRB2, STAT3, TSC2, TSC1

Caption: Intracellular signaling by the leptin (LepRb - cyan) and insulin receptor (magenta). Leptin binding to its receptor exhibits simple kinetic properties suggesting that one molecule of leptin binds to the leptin receptor (left side). Leptin binding to the extracellular domain of LepRb dimer induces JAK2 tyrosine kinases, which are noncovalently associated proximally with the receptor, to autophosphorylate (; ; ). Activated Jak2 subsequently phosphorylates a number of substrates including the tyrosine residues (Y985, 1077, and Y1138) on the intracellular domain of the leptin receptor. STAT3 is recruited via its SH2 (src homology) domain to the distal tyrosine residue (Y1138) and is then phosphorylated by JAK2 (; ; ). STAT3 subsequently dimerizes and translocates to the nucleus to modify the transcription of several genes including SOCS3 (; ). SOCS3 is a negative regulator of cytokine signaling and acts as a negative regulator of leptin in a feedback loop (). SOCS3 inhibits phosphorylation of the proximal tyrosine residue (Y985) on the leptin receptor and to a lesser degree on tyrosine residue (Y1077) (; ). SOCS3 can also inhibit JAK2 and STAT3 directly (; ; ). In addition to providing a binding site for SOCS3, the proximal tyrosine residue (Y985) also binds SHP2 upstream of the ERK/MAPK pathway (; ; ; ). PTP-1B is largely associated with the surface of the ER and negatively regulates leptin signaling by dephosphorylating JAK2 (). JAK2 activates the IRS-PI3K pathway which has been shown to alter gene transcription and modify cellular activity via activation of conductances such as the Katp and TRPC channels (; ; ; ; ). Leptin also activates the mammalian target of rapamycin-ribosomal S6 kinase (mtor-S6K) pathway which are kinases known to regulate transcription and protein synthesis (; ; ). In contrast to leptin, insulin binding to its receptor exhibits complex kinetic properties suggesting that one molecule of insulin may bind and activate the insulin receptor, however another molecule of insulin may bind to a lower affinity binding site on the receptor as well (right side). Insulin binding to the extracellular alpha subunits of the insulin receptor induces autophosporylation of the intracellular beta subunits and is critical for insulin action in vivo (; ). The insulin receptor has 8 tyrosine residues which can be phosphorylated (). These sites exist in 3 clusters: juxtamembrane (Y960,Y950/972), tri-tyrosine (1146, 1150, 1151), and c-terminus (1316, 1322). The insulin receptor subsequently recruits and activates IRS proteins which in turn activate many of the same signaling cascades activated by leptin (cyan/magenta) including PI3K-AKT (; ). The negative regulators of leptin receptor activity, SOCS3 and PTP1B, also feedback directly on the insulin receptor and inhibit signaling - both can also inhibit IRS1 directly (; ; ; ; ; ). S6K also inhibits insulin signaling by phosphorylating IRS1 at multiple serine residues (; ; ; ).
Paper: Modulation of the central melanocortin system by leptin, insulin, and serotonin: co-ordinated actions in a dispersed neuronal network. Kevin W. Williams, et al. Eur J Pharmacol. ;660(1):2-12. PMC3085544, F1
Pathway figure: Intracellular signaling by the leptin (LepRb - cyan) and insulin receptor (magenta)
